A drug

Properties
  Source: Ananas comosus

Efficacy
  Anti-inflammatory

This drug is Bromelains (USAN/INN).
KEGG drug D03162
Also called: Bromelain (JAN); Edemase D (TN)

Classification
  Anatomical Therapeutic Chemical (ATC) classification > D DERMATOLOGICALS > D03 PREPARATIONS FOR TREATMENT OF WOUNDS AND ULCERS > D03B ENZYMES > D03BA Proteolytic enzymes > D03BA03 Bromelains
  Anatomical Therapeutic Chemical (ATC) classification > M MUSCULO-SKELETAL SYSTEM > M09 OTHER DRUGS FOR DISORDERS OF THE MUSCULO-SKELETAL SYSTEM > M09A OTHER DRUGS FOR DISORDERS OF THE MUSCULO-SKELETAL SYSTEM > M09AB Enzymes > M09AB03 Bromelains
  Therapeutic category of drugs in Japan > 3  Agents affecting metabolism > 39  Other agents affecting metabolism > 395  Enzyme preparations > 3959  Others
  Risk category of Japanese OTC drugs > Third-class OTC drugs > Inorganic and organic chemicals > Bromelain

Comment
  cysteine protease
  fibrin depolymerizing
  Therapeutic category: 3959
  ATC code: D03BA03 M09AB03
  Product: D03162<JP>
  Product (mixture): D04702<JP>

Cross-references
  CAS: 9001-00-7
  PubChem: 17397316
  NIKKAJI: J2.508.905G
